MNXR159641: Galactolipid acylhydrolase (MGDG)(16:1(9Z)/16:2(9Z,12Z))

Reaction: (9Z,12Z)-hexadecadienoate + Galactosylglycerol + (9Z)-hexadecenoate = 1,2-Diacyl-3-O-galactosyl-sn-glycerol(16:1(9Z)/16:2(9Z,12Z)) + 2 H2O
Not balanced or not checked.
Compounds:
- (9Z,12Z)-hexadecadienoate (MNXM1093129; biggM:hd912ea)
- Galactosylglycerol (MNXM1102734; biggM:ggl)
- (9Z)-hexadecenoate (MNXM1107900; chebi:32372), C16H29O2, charge -1, SMILES CCCCCC/C=C\CCCCCCCC(=O)[O-]
- 1,2-Diacyl-3-O-galactosyl-sn-glycerol(16:1(9Z)/16:2(9Z,12Z)) (MNXM1093367; biggM:mgdg1619Z162n4)
- H2O (WATER; mnx:WATER), H2O, charge 0, SMILES [H]O[H]

The same reaction in each source database:
- BiGG MGDGH_HDE_HDDE_h (Galactolipid acylhydrolase (MGDG)(16:1(9Z)/16:2(9Z,12Z))): Galactosylglycerol C9H18O8 + 2 H+ + Hexadecenoate (n-C16:1) + (9Z,12Z)-hexadecadienoate = 2 H2O H2O + 1,2-Diacyl-3-O-galactosyl-sn-glycerol(16:1(9Z)/16:2(9Z,12Z))
